# Prolyl-tRNA synthetase (proS, b0194, UniProt P16659); also called Global RNA synthesis factor, Proline--tRNA ligase, ProRS

Organism: Escherichia coli K-12 MG1655
EC: 6.1.1.15
Location: Cytoplasm
General function: Involved in nucleotide binding
Specific function: Catalyzes the attachment of proline to tRNA(Pro) in a two-step reaction:proline is first activated by ATP to form Pro- AMP and then transferred to the acceptor end of tRNA(Pro). As ProRS can inadvertently accommodate and process non-cognate amino acids such as alanine and cysteine, to avoid such errors it has two additional distinct editing activities against alanine. One activity is designated as 'pretransfer' editing and involves the tRNA(Pro)-independent hydrolysis of activated Ala-AMP. The other activity is designated 'posttransfer' editing and involves deacylation of mischarged Ala-tRNA(Pro). Misacylated Cys-tRNA(Pro) is not edited by ProRS, but instead may be edited in trans by ybaK

## Reactions
Adenosine triphosphate + L-Proline + tRNA(Pro) <=> Adenosine monophosphate + Pyrophosphate + L-Prolyl-tRNA(Pro)
L-Proline + Adenosine triphosphate + Hydrogen ion + tRNA(Pro) => Adenosine monophosphate + Pyrophosphate + L-prolyl-tRNA(Pro)
Adenosine triphosphate + L-Proline + tRNA(Pro) => Adenosine monophosphate + Pyrophosphate + L-prolyl-tRNA(Pro)

## Metabolites
Adenosine monophosphate; Adenosine triphosphate; Hydrogen ion; L-Proline; L-Prolyl-tRNA(Pro); Pyrophosphate

## Gene Ontology
Component: cell part; cytoplasm; intracellular part
Function: adenyl nucleotide binding; adenyl ribonucleotide binding; aminoacyl-tRNA ligase activity; ATP binding; binding; catalytic activity; ligase activity; ligase activity, forming aminoacyl-tRNA and related compounds; ligase activity, forming carbon-oxygen bonds; nucleoside binding; nucleotide binding; proline-tRNA ligase activity; purine nucleoside binding
Process: biosynthetic process; cellular macromolecule biosynthetic process; cellular macromolecule metabolic process; macromolecule biosynthetic process; macromolecule metabolic process; metabolic process; ncRNA metabolic process; prolyl-tRNA aminoacylation; RNA metabolic process; translation; tRNA aminoacylation; tRNA aminoacylation for protein translation; tRNA metabolic process

## References
PMID 12130657, PMID 10922054, PMID 11408489, PMID 9278503, PMID 2203971, PMID 16738553, PMID 9298646, PMID 12033945, PMID 14530268, PMID 1688424